SPN: pathway-derived functional interactions
Reactome functional interaction network. Organism: Homo sapiens.

SPN is functionally linked, without direction, to [same complex, shared input] BSG, SELE.